ATG13+RB1CC1+ULK1
Organism: Homo sapiens
Identifier: complex of O75143_O75385_Q8TDY2

Regulation collected from pathway and interaction resources:
- AKT1S1+DEPTOR+MLST8+MTOR+RPTOR complex inhibits ATG13+RB1CC1+ULK1 [SIGNOR; PMID 23863160]
- C9orf72 (Guanine nucleotide exchange factor C9orf72) activates ATG13+RB1CC1+ULK1 [SIGNOR; PMID 27334615]
- OFD1 (Centriole and centriolar satellite protein OFD1) inhibits ATG13+RB1CC1+ULK1 [SIGNOR; PMID 34027042]
- PRKAA1+PRKAA2+PRKAB1+PRKAB2+PRKAG1+PRKAG2+PRKAG3 complex activates ATG13+RB1CC1+ULK1 [SIGNOR; PMID 23863160]
- RAB1A (Ras-related protein Rab-1A) activates ATG13+RB1CC1+ULK1 [SIGNOR; PMID 27334615]

Intercellular roles and location: intracellular